Smallbone2013 - E.coli metabolic model with modular rate law (BioModels BIOMD0000000470): genome-scale metabolic model of Escherichia coli

The model has 399 reactions, 786 metabolites and 0 genes. Metabolites by compartment: cell 763, extracellular 23.

Subsystems (reactions, genes):
- Reactions with no subsystem: 376, 0
- Transport reactions: 23, 0

Biomass reaction growth: 0.000223 10-Formyltetrahydrofolate + 2.6e-05 [2Fe-2S] iron-sulfur cluster + 0.000223 2-Octaprenyl-6-hydroxyphenol + 0.00026 [4Fe-4S] iron-sulfur cluster + 0.5137 L-Alanine + 0.000223 S-Adenosyl-L-methionine + 0.2958 L-Arginine + 0.2411 L-Asparagine + 0.2411 L-Aspartate + 54.12 ATP + 0.000122 bis-molybdopterin guanine dinucleotide + 2e-06 Biotin + 0.005205 Calcium + 0.005205 Chloride + 0.000576 Coenzyme A + 2.5e-05 Co2+ + 0.1335 CTP + 0.000709 Cu2+ + 0.09158 L-Cysteine + 0.02617 dATP + 0.02702 dCTP + 0.02702 dGTP + 0.02617 dTTP + 0.000223 Flavin adenine dinucleotide oxidized + 0.006715 Fe2+ + 0.007808 Fe3+ + 0.2632 L-Glutamine + 0.2632 L-Glutamate + 0.6126 Glycine + 0.2151 GTP + 0.09474 L-Histidine + 0.2905 L-Isoleucine + 0.1952 potassium + 0.4505 L-Leucine + 0.3432 L-Lysine + 0.1537 L-Methionine + 0.008675 magnesium + 0.000223 5,10-Methylenetetrahydrofolate + 0.000691 Mn2+ + 7e-06 Molybdate + 0.001831 Nicotinamide adenine dinucleotide + 0.000447 Nicotinamide adenine dinucleotide phosphate + 0.01301 Ammonium + 0.000323 nickel + 0.06382 phosphatidylethanolamine (dihexadecanoyl, n-C16:0) + 0.07521 phosphatidylethanolamine (dihexadec-9enoyl, n-C16:1) + 0.1853 L-Phenylalanine + 0.000223 Protoheme + 0.2211 L-Proline + 0.000223 Pyridoxal 5'-phosphate + 0.000223 Riboflavin + 0.2158 L-Serine + 0.000223 Siroheme + 0.004338 Sulfate + 0.000223 5,6,7,8-Tetrahydrofolate + 0.000223 Thiamine diphosphate + 0.2537 L-Threonine + 0.05684 L-Tryptophan + 0.1379 L-Tyrosine + 5.5e-05 Undecaprenyl diphosphate + 0.1441 UTP + 0.4232 L-Valine + 0.000341 Zinc + 0.01946 KDO(2)-lipid IV(A) + 0.01389 two disacharide linked murein units, pentapeptide crosslinked tetrapeptide (A2pm->D-ala) (middle of chain) => 53.95 ADP + 53.95 Phosphate + 0.7739 Diphosphate